Organisms with evidence: Camellia sinensis, Lotus corniculatus, Desmodium uncinatum
Source: MetaCyc

Reactions in order:
1. (2R,3S,4S)-leucodelphinidin + NADPH + H+ => (+)-gallocatechin + NADP+ + H2O (EC 1.17.1.3)
   enzyme: leucoanthocyanidin reductase, gene not recorded
2. (2R,3S,4S)-leucocyanidin + NADPH + H+ => (+)-catechin + NADP+ + H2O (EC 1.17.1.3)
   enzyme: leucocyanidin reductase [Camellia sinensis], encoded by LAR (I1E425)
   enzyme: (2R,3S)-catechin:NADP+ 4-oxidoreductase, gene not recorded (protein leucoanthocyanidin reductase)
   enzyme: 2,3-trans-3,4-cis-leucocyanidin, gene not recorded (protein leucoanthocyanidin reductase)
   enzyme: (2R,3S)-catechin:NADP+ 4-oxidoreductase [Lotus corniculatus], encoded by LAR1
   enzyme: (2R,3S)-catechin:NADP+ 4-oxidoreductase [Desmodium uncinatum], encoded by LAR (LAR)
3. (2R,3S,4S)-leucopelargonidin + NADPH + H+ => (+)-afzelechin + NADP+ + H2O (EC 1.17.1.3)
   enzyme: leucoanthocyanidin reductase, gene not recorded

Genes (2): LAR, LAR1

This is the pathway 2,3-trans-flavanols biosynthesis

Identifier: PWY-6029
Synonyms: flavan-3-ols biosynthesis
Pathway class: Flavonoid Biosynthesis; Metabolic Clusters
Linked pathways: (+)-catechin -> proanthocyanidins biosynthesis from flavanols; (2R,3S,4S)-leucodelphinidin -> anthocyanin biosynthesis (delphinidin 3-O-glucoside) -> leucodelphinidin biosynthesis
Expected taxonomic range: Viridiplantae
Expected taxonomic range: Viridiplantae
